PTDSS1
Organism: Homo sapiens
Protein name: Phosphatidylserine synthase 1

Ligands in cell-cell communication lists:
JMJD6 (Bifunctional arginine demethylase and lysyl-hydroxylase JMJD6): listed by Baccin 2019 (via LIANA), HPMR (via LIANA), OmniPath ligrecextra; most lists have ligand and receptor the other way round; PMID 10811223
SCARB1 (Scavenger receptor class B member 1): listed by Baccin 2019 (via LIANA), HPMR (via LIANA), OmniPath ligrecextra; most lists have ligand and receptor the other way round; PMID 8999945, 12016218